Curated chemical-gene interactions, Comparative Toxicogenomics Database
Organism: Oryctolagus cuniculus

Interactions in context:
- PON3 protein results in increased hydrolysis of the compound (PMID 10931838)

Compound: Lactones (MeSH D007783)
